Disease: Disorders of nucleotide excision repair
KEGG disease H00403
Category: Congenital malformation

Mutations in genes on the nucleotide excision repair pathway are associated with diseases, such as xeroderma pigmentosum (XP), Cockayne syndrome (CS) and trichothiodystrophy (TTD). XP is caused by mutations in XPA, ERCC3/XPB, XPC, ERCC2/XPD, DDB2/XPE, ERCC4/XPF, ERCC5/XPG and POLH. XP is classified into eight genetic complementation groups by the present. In this inside, 7 groups from the XP-A group to the G group show the abnormality in nucleotide excision repair (NER). The symptoms of XP begin in early life. Severe sunburn and blistering occurs in a half of patients, and all show early extensive freckling. Cancer incidence for individuals with XP under 20 years of age is 2,000 times as high as incidence in the general population. Neurodegeneration can be correlated with mutations in specific XP genes (XPA, ERCC3, ERCC2 and ERCC5). Some patients of XP- A develop neurologic symptoms or a more severe clinical phenotype known as de Sanctis-Cacchione syndrome, associated with mutations in the ERCC6 gene. CS is caused by mutations in ERCC8/CSA, ERCC6/CSB. CS is predominantly a developmental and neurological disorder. It results in a severely reduced lifespan but is not linked to an increased incidence of cancer. The three of the XP genes (ERCC2, ERCC3, and ERCC5) are also found to be mutated in XP/CS patients (exhibiting both XP and Cockayne's symptoms). ERCC6 is a cause of UV-sensitive syndrome (UVS) which is characterized by photosensitivity and mild freckling but without neurological abnormalities or skin tumors. TTD is a premature aging syndrome, with the hallmark feature of brittle hair and nails, ichthyosis, and progressive mental and physical retardation. Within photo-sensitive TTD, three TFIIH coding genes (ERCC2, ERCC3, and TTDA/GTF2H5) are implicated. Cerebro-oculo-facio-skeletal (COFS) syndrome is a rare autosomal recessive disorder with microcephaly, severe mental retardation, and death in childhood. COFS can result from mutations in ERCC1, ERCC2, ERCC5 and ERCC6.

Genes:
* (XPA) XPA (XPA, DNA damage recognition and repair factor)
* (XPB/CS, TTD) ERCC3 (ERCC excision repair 3, TFIIH core complex helicase subunit)
* (XPC) XPC (XPC complex subunit, DNA damage recognition and repair factor)
* (XPD, TTD) ERCC2 (ERCC excision repair 2, TFIIH core complex helicase subunit)
* (XPE) DDB2 (damage specific DNA binding protein 2)
* (XPE-2) DDB1 (damage specific DNA binding protein 1)
* (XPF/CS/XFEPS) ERCC4 (ERCC excision repair 4, endonuclease catalytic subunit)
* (XPG/CS, COFS3) ERCC5 (ERCC excision repair 5, endonuclease)
* (XPV) POLH (DNA polymerase eta)
* (CSA) ERCC8 (ERCC excision repair 8, CSA ubiquitin ligase complex subunit)
* (CSB, DSC, UVS, COFS1) ERCC6 (ERCC excision repair 6, chromatin remodeling factor)
* (TTD) GTF2H5 (general transcription factor IIH subunit 5)
* (COFS4) ERCC1 (ERCC excision repair 1, endonuclease non-catalytic subunit)

Pathways:
* Nucleotide excision repair (hsa03420)
* Fanconi anemia pathway (hsa03460)

Networks:
* Nucleotide excision repair (nt06502)

Subgroups:
* Xeroderma pigmentosum
* Cockayne syndrome
* UV-sensitive syndrome
* Trichothiodystrophy
* White-Kernohan syndrome
* De Sanctis-Cacchione syndrome (DSC)
* Cerebro-oculo-facio-skeletal syndrome (COFS)
* XFE progeroid syndrome (XFEPS)

Classification:
* Human diseases in ICD-11 classification > 04 Diseases of the immune system > Primary immunodeficiencies > 4A01  Primary immunodeficiencies due to disorders of adaptive immunity
* Pathway-based classification of diseases > Replication, repair and transcription > nt06502  Nucleotide excision repair

Comment:
* Disorder of DNA repair system

Cross-references:
* ICD-11: 4A01.31
* MeSH: C535992 C562434 C565185 C565035 C567043
* OMIM: 278800 214150 610756 616570 610758 610965

References:
* Cleaver JE et al. Disorders of nucleotide excision repair: the genetic and molecular basis of heterogeneity. Nat Rev Genet 10:756-68 (2009) doi:10.1038/nrg2663
* Queille S et al. Effects of XPD mutations on ultraviolet-induced apoptosis in relation to skin cancer-proneness in repair-deficient syndromes. J Invest Dermatol 117:1162-70 (2001) PMID:11710928 [XP and TTD]
* Graham JM Jr et al. Cerebro-oculo-facio-skeletal syndrome with a nucleotide excision-repair defect and a mutated XPD gene, with prenatal diagnosis in a triplet pregnancy. Am J Hum Genet 69:291-300 (2001) PMID:11443545 [COFS]
* Giglia-Mari G et al. A new, tenth subunit of TFIIH is responsible for the DNA repair syndrome trichothiodystrophy group A. Nat Genet 36:714-9 (2004) PMID:15220921 [TTD]
* Brooks PJ et al. Do all of the neurologic diseases in patients with DNA repair gene mutations result from the accumulation of DNA damage? DNA Repair (Amst) 7:834-48 (2008) PMID:18339586 [TTD and CS]
* Ahmad A et al. Mislocalization of XPF-ERCC1 nuclease contributes to reduced DNA repair in XP-F patients. PLoS Genet 6:e1000871 (2010) PMID:20221251 [XFE progeroid syndrome]
* Mittal H et al. De Sanctis-Cacchione syndrome. Indian J Dermatol Venereol Leprol 79:849 (2013) PMID:24177634 [DSC]
